Expanded Hemodialysis Therapy Ameliorates Uremia-Induced Systemic Microinflammation and Endothelial Dysfunction by Modulating VEGF, TNFA and AP-1 Signaling
Expanded Hemodialysis Therapy Ameliorates Uremia-Induced Systemic Microinflammation and Endothelial Dysfunction by Modulating VEGF, TNF-α and AP-1 Signaling. Rusan Catar, et al. Front Immunol. 2021;12:774052. PMC8632537, F1

Study design and hypothesis: Expanded Hemodialysis Therapy ameliorates systemic Inflammation and endothelial maladaptation and dysfunction. (A) The medical need for Expanded Hemodialysis Therapy and clinical study design: The hemodialysis field has been shown a near exponential growth in the past decades, with >167.000 publications on PUBMED containing the search-term “Hemodialysis” in 2020. Recently, particular attention has been placed into lowering chronic treatment-associated adverse cardiovascular diseases (CVD) and new optimized treatment concepts, such as “Expanded Hemodialysis Therapy” with improved molecular cut-off hemodialyzers (, ). Within the PERCI-II study n=48 hemodialysis patients underwent crossover randomized multi-center comparison employing novel medium-cut-off (MCO; MCOI-Ci400, Gambro) dialyzers in comparison to standard of care high-flux (HF) hemodialyzers (PERCI-II-MCO; ClinicalTrials.gov: NCT02084381) (). These novel MCO dialyzers have an improved molecular size cut-off, which positively modulates systemic microinflammation (). (B) Goal of the follow up study: To Elucidate the Molecular and Biological Mechanisms: In the present study, we explore the molecular signaling mechanisms underlying this positive antiinflammatory shift and evaluate promising leads identified during the first screen in 2017. In particular, we study the modulation of TNF-superfamily members in sera of patients undergoing MCO dialysis and how this impacts on uremia- and TNF-α-induced endothelial maladaptation and dysfunction (left panel) and the molecular mechanisms (right panel), resulting in aberrant VEGF induction and angiogenesis. Our VEGF promoter activation studies and adjunct signaling pathway experiments elucidated that this detrimental uremia- and TNF-α-induced signaling is mediated via AP-1/c-FOS signaling and that alterations in the serum ratio between TNF-α and sTNF-R1, but not sTNF-R2, are potential indicators for endothelial maladaptation. These findings provide new avenues for molecular targets and treatment modalities to reduce chronic microinflammation in the context of hemodialysis.
